Gene set: MHAMDI_8H_GR1-DYE-SWAPPED/COL-0-RNA_UP
Species: Arabidopsis thaliana
Database: PlantGSEA
Description: Induced 8h days-The list is restricted to genes that showed significantly consistent responses in two biological repeats of gr1 extracts dye-swapped with Col-0 RNA (Table S2 PubmedID:20488891)

Glutathione is a major cellular thiol that is maintained in the reduced state by glutathione reductase (GR), which is encoded by two genes in Arabidopsis (Arabidopsis thaliana; GR1 and GR2). This study addressed the role of GR1 in hydrogen peroxide (H(2)O(2)) responses through a combined genetic, transcriptomic, and redox profiling approach. To identify the potential role of changes in glutathione status in H(2)O(2) signaling, gr1 mutants, which show a constitutive increase in oxidized glutathione (GSSG), were compared with a catalase-deficient background (cat2), in which GSSG accumulation is conditionally driven by H(2)O(2). Parallel transcriptomics analysis of gr1 and cat2 identified overlapping gene expression profiles that in both lines were dependent on growth daylength. Overlapping genes included phytohormone-associated genes, in particular implicating glutathione oxidation state in the regulation of jasmonic acid signaling. Direct analysis of H(2)O(2)-glutathione interactions in cat2 gr1 double mutants established that GR1-dependent glutathione status is required for multiple responses to increased H(2)O(2) availability, including limitation of lesion formation, accumulation of salicylic acid, induction of pathogenesis-related genes, and signaling through jasmonic acid pathways. Modulation of these responses in cat2 gr1 was linked to dramatic GSSG accumulation and modified expression of specific glutaredoxins and glutathione S-transferases, but there is little or no evidence of generalized oxidative stress or changes in thioredoxin-associated gene expression. We conclude that GR1 plays a crucial role in daylength-dependent redox signaling and that this function cannot be replaced by the second Arabidopsis GR gene or by thiol systems such as the thioredoxin system
Authors: Liming Lai and Xijin Ge
Collection: Literature

Genes (19):
ASA1, AT1G51090, AT2G06845, AT2G34930, AT3G01345, AT3G09440, AT3G55920, AT4G13180, CI51, CORI3, DIP2, DJ1A, GSTU7, LTI30, LTI78, MO1, PEN3, PSAT, SERAT1;1
